One subsystem of e_coli_core, a genome-scale metabolic model of Escherichia coli str. K-12 substr. MG1655: 19 reactions and 19 genes.

1. 2 oxoglutarate reversible transport via symport
   H+ [extracellular space] + 2-Oxoglutarate [extracellular space] <-> H+ [cytosol] + 2-Oxoglutarate [cytosol]
   Genes: kgtP

2. Acetaldehyde reversible transport
   Acetaldehyde [extracellular space] <-> Acetaldehyde [cytosol]
   Genes: none (spontaneous)

3. Acetate reversible transport via proton symport
   H+ [extracellular space] + Acetate [extracellular space] <-> H+ [cytosol] + Acetate [cytosol]

4. Pyruvate transport in via proton symport
   H+ [extracellular space] + Pyruvate [extracellular space] <-> H+ [cytosol] + Pyruvate [cytosol]

5. CO2 transporter via diffusion
   CO2 [extracellular space] <-> CO2 [cytosol]
   Genes: none (spontaneous)

6. D lactate transport via proton symport
   H+ [extracellular space] + D-Lactate [extracellular space] <-> H+ [cytosol] + D-Lactate [cytosol]
   Genes: glcA or lldP

7. Ethanol reversible transport via proton symport
   H+ [extracellular space] + Ethanol [extracellular space] <-> H+ [cytosol] + Ethanol [cytosol]

8. Fructose transport via PEP:Pyr PTS (f6p generating)
   Phosphoenolpyruvate [cytosol] + D-Fructose [extracellular space] -> Pyruvate [cytosol] + D-Fructose 6-phosphate [cytosol]
   Genes: manX and manY and manZ and ptsH and ptsI

9. Fumarate transport via proton symport (2 H)
   2 H+ [extracellular space] + Fumarate [extracellular space] -> 2 H+ [cytosol] + Fumarate [cytosol]
   Genes: dctA

10. D-glucose transport via PEP:Pyr PTS
   D-Glucose [extracellular space] + Phosphoenolpyruvate [cytosol] -> Pyruvate [cytosol] + D-Glucose 6-phosphate [cytosol]
   Genes: (crr and ptsG and ptsH and ptsI) or (manX and manY and manZ and ptsH and ptsI) or (crr and malX and ptsH and ptsI)

11. L-glutamine transport via ABC system, EC 3.6.3.21
   L-Glutamine [extracellular space] + H2O [cytosol] + ATP [cytosol] -> L-Glutamine [cytosol] + H+ [cytosol] + Phosphate [cytosol] + ADP [cytosol]
   Genes: glnH and glnP and glnQ

12. L glutamate transport via proton symport  reversible
   L-Glutamate [extracellular space] + H+ [extracellular space] <-> L-Glutamate [cytosol] + H+ [cytosol]
   Genes: gltP

13. H2O transport via diffusion
   H2O [extracellular space] <-> H2O [cytosol]
   Genes: aqpZ (can also be spontaneous)

14. Malate transport via proton symport (2 H)
   2 H+ [extracellular space] + L-Malate [extracellular space] -> 2 H+ [cytosol] + L-Malate [cytosol]
   Genes: dctA

15. O2 transport  diffusion
   O2 [extracellular space] <-> O2 [cytosol]
   Genes: none (spontaneous)

16. Succinate transport via proton symport (2 H)
   2 H+ [extracellular space] + Succinate [extracellular space] -> 2 H+ [cytosol] + Succinate [cytosol]
   Genes: dctA

17. Succinate transport out via proton antiport
   H+ [extracellular space] + Succinate [cytosol] -> H+ [cytosol] + Succinate [extracellular space]

18. Formate transport in via proton symport
   H+ [extracellular space] + Formate [extracellular space] -> H+ [cytosol] + Formate [cytosol]
   Genes: focA or focB

19. Formate transport via diffusion
   Formate [cytosol] -> Formate [extracellular space]
   Genes: focA or focB

Genes: kgtP, dctA, glcA, lldP, focA, focB, manX, manY, manZ, ptsH, ptsI, crr, ptsG, malX, glnH, glnP, glnQ, gltP, aqpZ

Subsystem: Transport, Extracellular